# 13-Deoxydaunorubicin
KEGG compound C12429
Also called: Feudomycin A

Properties
* Formula: C27H31NO9
* Exact mass: 513.1999
* Mol weight: 513.53

Reactions
* 13-Deoxycarminomycin + S-Adenosyl-L-methionine <=> 13-Deoxydaunorubicin + S-Adenosyl-L-homocysteine (R06687, EC 2.1.1.292)
* 13-Deoxydaunorubicin + NADPH + H+ + Oxygen <=> 13-Dihydrodaunorubicin + NADP+ + H2O (R06688, EC 1.14.13.181)

Pathways
* Biosynthesis of type II polyketide products (map01057)
* Biosynthesis of secondary metabolites (map01110)

Classification
* Lipids > PK  Polyketides > PK13 Aromatic polyketides > PK1305 Anthracyclinones

Cross-references
* CAS: 79466-09-4
* PubChem: 582819
* ChEBI: 31057
* LIPIDMAPS: LMPK13050003
* KNApSAcK: C00018343
* J-GLOBAL: J128.352I
